# Rivastigmine Predicted Metabolism Pathway (SMP0174555, PW176230)

Organism: Homo sapiens
Category: Metabolite Pathway / Metabolic

## Description
Metabolites of Rivastigmine are predicted with biotransformer.

## Proteins
Cytochrome P450 3A4 (CYP3A4, P08684)

## Compounds and other labels in the diagram
Liver; Rivastigmine

## References
PMID 35536252, PMID 11181494, PMID 3460094, PMID 3267210